enabled by YOR019W Scer
Organism: Saccharomyces cerevisiae S288C
Type: Gene Ontology causal activity model

Activities:
1. activity of YOR019W [no data found: GO_REF:0000015]
   occurs in: cellular_component [GO_REF:0000015]
   part of: autophagy of mitochondrion [PMID 19793921]

Gene products: YOR019W